# T-box(Asn) regulon

Organism: Streptococcus gordonii str. Challis substr. CH1
Source: RegPrecise 3
Regulator type: RNA regulatory element
Size: 4 genes in 1 operons
Method: comparative genomics reconstruction; positions are relative to the first gene's start codon

Regulated operons:
Operon aspS2-gatC-gatA-gatB
  Element: TAAAAGTAAAAGAGA... at -402 (score 83.5)
  aspS2 (SGO_0434): Aspartyl-tRNA synthetase (EC 6.1.1.12)
  gatC (SGO_0435): Aspartyl-tRNA(Asn) amidotransferase subunit C (EC 6.3.5.6) @ Glutamyl-tRNA(Gln) amidotransferase subunit C (EC 6.3.5.7)
  gatA (SGO_0436): Aspartyl-tRNA(Asn) amidotransferase subunit A (EC 6.3.5.6) @ Glutamyl-tRNA(Gln) amidotransferase subunit A (EC 6.3.5.7)
  gatB (SGO_0437): Aspartyl-tRNA(Asn) amidotransferase subunit B (EC 6.3.5.6) @ Glutamyl-tRNA(Gln) amidotransferase subunit B (EC 6.3.5.7)

Biological process: Amino acid metabolism
Effector: Asn-tRNA
Regulator family: RF00230
Regulog: T-box(Asn) - Streptococcaceae
